basement membrane
Organism: Homo sapiens
Source: Matrisome, functional category of intercellular communication
Parent category: ecm

Members (13):
- , COL15A1, COL18A1, COL4A1, COL4A2, COL4A3, COL4A4, COL4A5, COL4A6, COLQ, HSPG2, NID1, NID2